Models of the innate immune response to D. coniospora infection and the action of DcEntA and of DcEntB
Antagonistic fungal enterotoxins intersect at multiple levels with host innate immune defences. Xing Zhang, et al. PLoS Genet. 2021 Jun;17(6):e1009600. PMC8263066, F10

(A) Infection by D. coniospora activates a pathway involving SNF-12 and STA-2. The translocation of STA-2 into the nucleus leads to an increase in the expression of nlp and cnc genes. An uncharacterized parallel pathway, potentially linked to surveillance of translation, activates ifas-1, which is negatively regulated by STA-2. (B) DcEntA, via its interaction with host ARF GTPases and other protein partners (brown circle), through ADP ribosylation, potentially interferes with the normal innate immune response at multiple levels. It alters SNF-12 localization, blocks STA-2 nuclear translocation and AMP gene expression. It inhibits translation, leading to an increase in ifas-1 expression, accentuated by the loss of the repressive function of STA-2. DcEntA interferes with endocytosis, disrupts the cytoskeleton and causes increased cuticle fragility, potentially further increasing susceptibility to infection. (C) When DcEntB is expressed in hyp7, it localises to the nucleolus. Expression of DcEntB drives STA-2 into the nucleus, leading to an increase in nlp and cnc gene expression and suppressing ifas-1 expression. DcEntB alters the shape and size of the epidermal nucleoli. This provokes a surveillance mechanism leading to the expression of nlp but not cnc genes.
